mdkb (ZFIN:ZDB-GENE-010131-6)
GO-CAM causal activity model. Organism: Danio rerio.

Annotated activities:
- mdkb acts causally upstream of or within brain development [mutant phenotype: PMID 23418741]
- mdkb acts causally upstream of or within nervous system development [mutant phenotype: PMID 11133157]
- mdkb acts causally upstream of or within neural crest formation [mutant phenotype: PMID 18058915]
- mdkb acts causally upstream of or within positive regulation of neuron differentiation [mutant phenotype: PMID 18058915]
Other statements:
- mdkb (located in extracellular region) [direct assay: PMID 11748832]